Reaction: O-heptadecanoylcarnitine (MNXM8707) [side 1] = O-heptadecanoylcarnitine (MNXM8707) [side 2]
Mass and charge balanced. Transport between compartments.

The same reaction in each source database:
- BiGG: Heptadecanoyl carnitine [mitochondrion] = Heptadecanoyl carnitine [cytosol]
- VMH: heptadecanoyl carnitine [cytosol] => heptadecanoyl carnitine [mitochondrion]

Names: Heptadecanoate transport into the mitochondria

Source identifiers: BiGG HPDCACRNt, VMH HPDCACRNt
MetaNetX MNXR100687
